E2F transcription factor network
Source: NCI Pathway Interaction Database, through Pathway Commons. Organism: Homo sapiens.
Genes (77): APAF1, ATM, BRCA1, CASP7, CBX5, CCNA2, CCND3, CCNE1, CCNE2, CDC25A, CDC6, CDK1, CDK2, CDKN1A, CDKN1B, CDKN2A, CDKN2C, CEBPA, CES1, CES1P1, CES2, CES3, CES4A, CES5A, CREBBP, DHFR, E2F1, E2F2, E2F3, E2F4, E2F5, E2F6, E2F7, E2F8, EP300, HBP1, HDAC1, HIC1, KAT2A, KAT2B, MAD2L1BP, MCL1, MCM3, MYBL2, MYC, ORC1, PLAU, POLA1, PRMT5, PTGDR, RANBP1, RB1, RBBP4, RBBP8, RBL1, RBL2, RRM1, RRM2, RYBP, SERPINE1, SIRT1, SMARCA2, SP1, SULT2A1, TFDP1, TFDP2, TFE3, TK1, TOPBP1, TP73, TRIM28, TRRAP, TYMS, UXT, WASF1, XRCC1, YY1
The pairs below are inferred automatically from reactions and complexes. Any citations are for those, not for the pair itself.

Binary relations derived from the pathway's reactions:
- ATM changes the state of PTGDR, TFDP1, TFDP2 [PMID 11459832].
- CCNE1 changes the state of PTGDR [PMID 10783242]; TFDP1 [PMID 1826560, 1828392, 1828393, 1828394, 8246996, 8413249 and 9 more]; TFDP2 [PMID 1826560, 1828392, 1828393, 1828394, 8246996, 8413249 and 6 more].
- CDK2 changes the state of PTGDR [PMID 10783242]; TFDP1 [PMID 1826560, 1828392, 1828393, 1828394, 8246996, 8413249 and 10 more]; TFDP2 [PMID 1826560, 1828392, 1828393, 1828394, 8246996, 8413249 and 6 more].
- TRIM28 changes the state of E2F1, HDAC1, PTGDR, TFDP1, TFDP2 [PMID 17704056].
- ATM controls phosphorylation of E2F1 [PMID 11459832, 22184068, 27903963].
- Each of CCNE1, CDK2 controls phosphorylation of E2F5 [PMID 10783242].
- CEBPA controls expression of MYC [PMID 1630819, 2524830, 3045126, 3677090, 9671459, 9727977 and 19 more].
- Each of CREBBP, E2F5, EP300 controls expression of CCNE1, CCNE2 [PMID 10783242].
- E2F1 controls expression of APAF1 [PMID 10393175, 11389439, 11559530, 15133492, 15897886, 17600109]; CASP7 [PMID 12389032]; CCNA2 [PMID 7479977]; CCND3 [PMID 12611887, 17704056]; CCNE1 [PMID 7623816, 8618861, 9192872, 12101096, 14633988, 16179649 and 1 more]; CCNE2 [PMID 8618861, 9192872, 12101096, 14633988, 16179649]; CDC25A [PMID 7623816, 8700224, 10373518, 10454584, 17531812, 23240008]; CDK1 [PMID 7623816, 7929342, 9192872, 10766737, 11959842, 15510213]; CDKN1A [PMID 9191053, 10030670]; CDKN1B [PMID 15713665, 17704056]; CDKN2A [PMID 12697828, 16211008]; CDKN2C [PMID 12077144]; CES1, CES1P1, CES2, CES3, CES4A, CES5A, SULT2A1 [PMID 11904439]; DHFR [PMID 7623816, 8114719, 9020173, 10597240, 11719808]; E2F2 [PMID 9271400]; HIC1 [PMID 19491197]; MAD2L1BP [PMID 11799067, 15306814]; MCL1 [PMID 11857079]; MCM3 [PMID 11719808]; MYC [PMID 1630819, 2524830, 3045126, 3677090, 9671459, 9727977 and 19 more]; ORC1 [PMID 8943353, 9778043, 10228158]; PLAU, SERPINE1 [PMID 10688648]; RANBP1 [PMID 10187822]; RB1 [PMID 8264596]; RBL1 [PMID 7791762]; SIRT1 [PMID 16892051, 17704056]; TK1 [PMID 7623816, 8114719, 8288595, 8657141, 9704927, 11719808 and 1 more]; TP73 [PMID 11034215, 11101847, 12766778, 25124555]; WASF1 [PMID 16288221]; XRCC1 [PMID 18348985].
- E2F2 controls expression of CASP7 [PMID 12389032]; CCND3 [PMID 12611887, 17704056]; CCNE1, CCNE2 [PMID 8618861, 9192872, 12101096, 14633988, 16179649]; CDC6 [PMID 9520412, 9774682, 9778043, 11719808, 12411495]; CDK1 [PMID 9192872, 10766737, 15510213]; MAD2L1BP [PMID 15306814]; MCM3 [PMID 11719808]; MYC [PMID 2524830, 12757710]; ORC1 [PMID 8943353]; PLAU, SERPINE1 [PMID 10688648]; RBL1 [PMID 7791762].
- E2F3 controls expression of CASP7 [PMID 12389032]; CCND3 [PMID 12611887, 17704056]; CCNE1, CCNE2 [PMID 8618861, 9192872, 12101096, 14633988, 16179649]; CDC6 [PMID 9520412, 9774682, 9778043, 11719808, 12411495, 14633988 and 1 more]; CDK1 [PMID 9192872, 10766737, 15510213]; CDKN2A [PMID 15175242]; MAD2L1BP [PMID 15306814]; MCM3 [PMID 11719808]; MYC [PMID 2524830, 12757710]; ORC1 [PMID 8943353]; PLAU, SERPINE1 [PMID 10688648]; POLA1 [PMID 8114719, 12748276, 15014447]; RBL1 [PMID 7791762]; RRM1, TYMS [PMID 15014447]; RRM2 [PMID 15014447, 26921499]; TK1 [PMID 11719808, 15014447].
- E2F4 controls expression of BRCA1 [PMID 16357170]; CDC25A [PMID 7623816, 8700224, 10373518, 10454584, 17531812, 23240008]; CDK1 [PMID 7623816, 7929342, 9192872, 10766737, 11959842, 15510213]; DHFR [PMID 8552092, 9020173]; E2F1 [PMID 7958836, 7958837, 9192872, 9724731, 10766737, 11418595 and 9 more]; MAD2L1BP [PMID 11799067, 15306814]; MYBL2 [PMID 8334989, 9192872, 9840932, 10766737, 11959842, 17318229]; MYC [PMID 1630819, 2524830, 3045126, 3677090, 9671459, 9727977 and 20 more].
- E2F6 controls expression of BRCA1, CBX5, RBBP4, RBBP8 [PMID 12909625]; E2F1 [PMID 7958836, 7958837, 9689056, 11959842, 12004135, 14633988 and 6 more]; TK1 [PMID 8114719, 8657141, 9704927, 11719808]; UXT [PMID 12909625, 21596310].
- E2F7 controls expression of APAF1 [PMID 11389439, 15133492, 15897886]; CCNE1, CCNE2 [PMID 8618861, 14633988, 16179649]; CDC6 [PMID 9520412, 9774682, 9778043, 11719808, 14633988, 16179649]; E2F1 [PMID 7958836, 7958837, 11959842, 12004135, 14633988, 16179649 and 6 more].
- E2F8 controls expression of APAF1 [PMID 11389439, 15133492, 15897886]; E2F1 [PMID 7958836, 7958837, 11959842, 12004135, 14633988, 16179649 and 6 more].
- HBP1 controls expression of CDKN1A [PMID 9191053, 10030670].
- HDAC1 controls expression of CCNE1, CCNE2 [PMID 8618861, 9192872, 12101096]; E2F1 [PMID 7958836, 7958837, 9192872, 9724731, 10766737, 11959842 and 8 more].
- KAT2A controls expression of E2F1 [PMID 11418595]; MYC [PMID 1630819, 3045126, 3677090, 9671459, 9727977, 11418595 and 18 more].
- KAT2B controls expression of TP73 [PMID 11034215, 11101847, 12766778].
- MYBL2 controls expression of CDK1 [PMID 9192872, 10766737, 15510213].
- Each of PRMT5, RBBP4 controls expression of CCNE1, CCNE2 [PMID 8618861, 9192872, 12101096].
- PTGDR controls expression of APAF1 [PMID 11389439, 15133492, 15897886]; BRCA1, CBX5, RBBP4, RBBP8, UXT [PMID 12909625]; CASP7 [PMID 12389032]; CCNA2 [PMID 7479977]; CCNE1, CCNE2 [PMID 10783242]; CDC25A [PMID 10373518, 10454584]; CDC6 [PMID 9520412, 9774682, 9778043, 11719808, 12411495, 14633988 and 1 more]; CDKN1A [PMID 9191053, 10030670]; CDKN1B [PMID 15713665, 17704056]; CDKN2A [PMID 12697828, 15175242, 16211008]; CDKN2C [PMID 12077144]; CES1, CES1P1, CES2, CES3, CES4A, CES5A, SULT2A1 [PMID 11904439]; DHFR [PMID 8114719, 11719808]; E2F1 [PMID 7958836, 7958837, 9192872, 9689056, 9724731, 10766737 and 3 more]; E2F2 [PMID 9271400]; HIC1 [PMID 19491197]; MAD2L1BP [PMID 11799067, 15306814]; MCL1 [PMID 11857079]; POLA1 [PMID 8114719, 12748276, 15014447]; RANBP1 [PMID 10187822]; RB1 [PMID 8264596]; RBL1 [PMID 7791762]; RRM1, RRM2, TYMS [PMID 15014447]; SIRT1 [PMID 16892051, 17704056]; TK1 [PMID 8114719, 8657141, 9704927, 11719808, 15014447]; TP73 [PMID 11034215, 11101847, 12766778]; WASF1 [PMID 16288221]; XRCC1 [PMID 18348985].
- RB1 controls expression of CASP7 [PMID 12389032]; CCNE1, CCNE2 [PMID 8618861, 9192872, 12101096]; CDKN2A [PMID 16211008]; MAD2L1BP [PMID 15306814]; MYC [PMID 2524830, 12757710]; RBL1 [PMID 7791762, 20100483].
- RBL1 controls expression of BRCA1 [PMID 16357170]; CDC25A [PMID 10373518, 10454584]; CDK1 [PMID 7623816, 7929342, 9192872, 10766737, 11959842, 15510213]; DHFR [PMID 8552092, 9020173]; E2F1 [PMID 7958836, 7958837, 9192872, 9724731, 10766737, 11959842 and 8 more]; MAD2L1BP [PMID 11799067, 15306814]; MYBL2 [PMID 8334989, 9192872, 9840932, 10766737, 11959842, 17318229].
- RBL2 controls expression of BRCA1 [PMID 16357170]; CDC25A [PMID 7623816, 8700224, 10373518, 10454584, 17531812, 23240008]; CDK1 [PMID 7623816, 7929342, 9192872, 10766737, 11959842, 15510213]; DHFR [PMID 8552092, 9020173]; E2F1 [PMID 7958836, 7958837, 9192872, 9724731, 10766737, 11959842 and 8 more]; MAD2L1BP [PMID 11799067, 15306814]; MYBL2 [PMID 8334989, 9192872, 9840932, 10766737, 11959842, 17318229].
- Each of RYBP, YY1 controls expression of CDC6 [PMID 9520412, 9774682, 9778043, 11719808, 12411495, 14633988 and 1 more].
- SIRT1 controls expression of E2F1 [PMID 7958836, 7958837, 16892051].
- SMARCA2 controls expression of MYC [PMID 2524830, 12757710, 19609353].
- SP1 controls expression of CDKN1A [PMID 9191053, 9618481, 10030670, 10878024, 11126357, 15345676]; CDKN2C [PMID 12077144]; DHFR [PMID 8114719, 8552092, 9020173, 11719808]; E2F1 [PMID 7958836, 7958837, 9192872, 9689056, 9724731, 10766737 and 3 more]; RANBP1 [PMID 10187822]; TK1 [PMID 8114719, 8657141, 9704927, 11719808].
- TFDP1 controls expression of APAF1 [PMID 10393175, 11389439, 11559530, 15133492, 15897886, 17600109]; BRCA1, CBX5, RBBP4, RBBP8, UXT [PMID 12909625]; CASP7 [PMID 12389032]; CCNA2 [PMID 7479977, 11959842]; CCND3 [PMID 12611887, 17704056]; CCNE1 [PMID 7623816, 8618861, 9192872, 10783242, 12101096, 14633988 and 1 more]; CCNE2 [PMID 8618861, 9192872, 10783242, 12101096, 14633988, 16179649]; CDC25A [PMID 7623816, 8700224, 10373518, 10454584, 17531812, 23240008]; CDC6 [PMID 9520412, 9774682, 9778043, 11719808, 12411495, 14633988 and 2 more]; CDK1 [PMID 7623816, 7929342, 9192872, 10766737, 11959842, 15510213]; CDKN1A [PMID 9191053, 10030670]; CDKN1B [PMID 15713665, 17704056]; CDKN2A [PMID 12697828, 15175242, 16211008]; CDKN2C [PMID 12077144]; CES1, CES1P1, CES2, CES3, CES4A, CES5A, SULT2A1 [PMID 11904439]; DHFR [PMID 7623816, 8114719, 9020173, 10597240, 11719808]; E2F1 [PMID 7958836, 7958837, 9192872, 9689056, 9724731, 10766737 and 11 more]; E2F2 [PMID 9271400]; HIC1 [PMID 19491197]; MAD2L1BP [PMID 11799067, 15306814]; MCL1 [PMID 11857079]; MCM3 [PMID 11719808]; MYC [PMID 1630819, 2524830, 3045126, 3677090, 9671459, 9727977 and 19 more]; ORC1 [PMID 8943353, 9778043, 10228158]; PLAU, SERPINE1 [PMID 10688648]; POLA1 [PMID 7623816, 8114698, 8114719, 12748276, 15014447]; RANBP1 [PMID 10187822]; RB1 [PMID 8264596]; RBL1 [PMID 7791762, 17531812]; RRM1 [PMID 15014447].
- TFDP1 controls expression of RRM2 [PMID 7623816, 15014447, 23954429]; SIRT1 [PMID 16892051, 17704056]; TK1 [PMID 7623816, 8114719, 8288595, 8657141, 9704927, 11719808 and 1 more]; TP73 [PMID 11034215, 11101847, 12766778]; TYMS [PMID 7623816, 15014447]; WASF1 [PMID 16288221]; XRCC1 [PMID 18348985].
- TFDP2 controls expression of APAF1 [PMID 10393175, 11389439, 11559530, 15133492, 15897886, 17600109]; BRCA1 [PMID 12909625, 16357170]; CASP7 [PMID 12389032]; CBX5, RBBP4, RBBP8, UXT [PMID 12909625]; CCNA2 [PMID 7479977, 11959842]; CCNE1 [PMID 7623816, 8618861, 10783242]; CCNE2 [PMID 10783242]; CDC25A [PMID 7623816, 8700224, 10373518, 10454584, 17531812, 23240008]; CDC6 [PMID 9520412, 9774682, 9778043, 11719808, 12411495, 14633988 and 2 more]; CDK1 [PMID 7623816, 7929342, 9192872, 10766737, 11959842, 15510213]; CDKN1A [PMID 9191053, 10030670]; CDKN1B [PMID 15713665, 17704056]; CDKN2A [PMID 12697828, 15175242, 16211008]; CDKN2C [PMID 12077144]; CES1, CES1P1, CES2, CES3, CES4A, CES5A, SULT2A1 [PMID 11904439]; DHFR [PMID 7623816, 8114719, 8552092, 9020173, 10597240, 11719808]; E2F1 [PMID 7958836, 7958837, 9192872, 9689056, 9724731, 10766737 and 12 more]; E2F2 [PMID 9271400]; HIC1 [PMID 19491197]; MAD2L1BP [PMID 11799067, 15306814]; MCL1 [PMID 11857079]; MYBL2 [PMID 8334989, 9192872, 9840932, 10766737, 11959842, 17318229]; MYC [PMID 1630819, 3045126, 3677090, 9671459, 9727977, 11418595 and 18 more]; POLA1 [PMID 7623816, 8114698, 8114719, 12748276, 15014447]; RANBP1 [PMID 10187822]; RB1 [PMID 8264596]; RBL1 [PMID 7791762, 17531812]; RRM1 [PMID 15014447]; RRM2 [PMID 7623816, 15014447, 23954429]; SIRT1 [PMID 16892051, 17704056].
- TFDP2 controls expression of TK1 [PMID 7623816, 8114719, 8288595, 8657141, 9704927, 11719808 and 1 more]; TP73 [PMID 11034215, 11101847, 12766778]; TYMS [PMID 7623816, 15014447]; WASF1 [PMID 16288221]; XRCC1 [PMID 18348985].
- TFE3 controls expression of POLA1 [PMID 8114719, 12748276, 15014447]; RRM1, RRM2 [PMID 15014447].
- TOPBP1 controls expression of CDKN2A [PMID 12697828, 16211008].
- TRIM28 controls expression of CCND3 [PMID 12611887, 17704056]; CDKN1B [PMID 15713665, 17704056]; SIRT1 [PMID 16892051, 17704056].
- TRRAP controls expression of MYC [PMID 11418595].
- Found in complexes with one another: E2F1, HDAC1, RB1, TFDP2 [PMID 1531040, 9491888, 10778858, 10888886, 12947005, 14681455 and 1 more].
- Found in complexes with one another: E2F4, HDAC1, RBL1, TFDP2 [PMID 12096339, 12150994, 12789259, 14681455, 16166625, 17620012 and 2 more].
- Found in complexes with one another: E2F3, RYBP, TFDP2, YY1.
- Found in complexes with one another: E2F2, HDAC1, RB1, TFDP2 [PMID 14681455, 33952804].
- Found in complexes with one another: CREBBP, E2F5, TFDP2 [PMID 14681455, 23842645, 35082292].
- Found in complexes with one another: E2F4, HDAC1, RBL2, TFDP2 [PMID 12096339, 12789259, 14681455, 16166625, 17620012, 17671431 and 2 more].
- Found in complexes with one another: E2F5, EP300, TFDP2 [PMID 12789259].
- Found in complexes with one another: E2F4, KAT2A, TFDP2.
- Found in complexes with one another: E2F1, KAT2B, TFDP2.
- Found in complexes with one another: E2F3, TFDP2, TFE3.
- Found in complexes with one another: E2F1, TFDP2, TOPBP1.
- Found in complexes with one another: E2F4, TFDP2, TRRAP.
- Found in complexes with one another: E2F6, TFDP2.
- Found in complexes with one another: E2F3, HDAC1, RB1, RBBP4, TFDP1 [PMID 9150133, 9150135, 9651585, 9702189, 9790534, 9804427 and 35 more].
- Found in complexes with one another: E2F1, KAT2B, TFDP1 [PMID 7969176, 11884602, 14681455].
- Found in complexes with one another: E2F2, RYBP, TFDP1, YY1 [PMID 14681455, 33952804].
- Found in complexes with one another: CREBBP, E2F5, TFDP1 [PMID 7760804, 12150994, 14681455, 23842645, 35082292].
- Found in complexes with one another: EP300, TFDP1.
- Found in complexes with one another: TFDP1, TFE3.
- Found in complexes with one another: TFDP1, TOPBP1.
- Found in complexes with one another: E2F6, TFDP1 [PMID 9704927, 12004135, 14681455, 23954429].
- Found in complexes with one another: E2F3, HDAC1, PTGDR, RB1.
- Found in complexes with one another: E2F1, KAT2B, PTGDR.
- Found in complexes with one another: E2F2, PTGDR, RYBP, YY1.
- Found in complexes with one another: CREBBP, E2F5, PTGDR.
- Found in complexes with one another: EP300, PTGDR.
- Found in complexes with one another: PTGDR, TFE3.
- Found in complexes with one another: PTGDR, TOPBP1.
- Found in complexes with one another: E2F6, PTGDR.
- Found in complexes with one another: CEBPA, E2F4, RB1, SMARCA2 [PMID 9380698].
- Found in complexes with one another: E2F1, RBBP4.
- Found in complexes with one another: E2F2, RBBP4.
- Found in complexes with one another: CDK2, CEBPA.
- Found in complexes with one another: CCNE1, CDK2 [PMID 8560263, 14681455, 15838514, 17409098].